ATP-dependent helicase IRC3
KEGG ortholog K17677
Symbol: IRC3
EC: 5.6.2.-

[Functional classification]
  KEGG Orthology (KO) > Brite Hierarchies > Protein families: genetic information processing > Mitochondrial biogenesis
  Mitochondrial biogenesis > Mitochondrial DNA transcription, translation, and replication factors > Mitochondrial DNA replication factors > Mitochondrial DNA maintenance factors

[Genes in model organisms]
  Saccharomyces cerevisiae (budding yeast): IRC3
  Schizosaccharomyces pombe (fission yeast): irc3

[Cross-references]
  COG: COG1061

[References]
  de la Cruz J et al. Unwinding RNA in Saccharomyces cerevisiae: DEAD-box proteins and related families. Trends Biochem Sci 24:192-8 (1999) PMID:10322435
